MNXR108058: 2-trans,6-trans-farnesol:NADP+ 1-oxidoreductase

Reaction: (2E,6E)-farnesal (MNXM1368735) + H(+) (MNXM1) + NADPH (MNXM738702) = NADP(+) (MNXM5) + (2E,6E)-farnesol (MNXM727075)
Mass and charge balanced.
Compounds:
- (2E,6E)-farnesal (MNXM1368735; chebi:15894), C15H24O, charge 0, SMILES CC(C)=CCC/C(C)=C/CC/C(C)=C/C=O
- H(+) (MNXM1; mnx:PROTON), H, charge 1, SMILES [H+]
- NADPH (MNXM738702; chebi:57783), C21H26N7O17P3, charge -4, SMILES NC(=O)C1=CN([C@@H]2O[C@H](COP(=O)([O-])OP(=O)([O-])OC[C@H]3O[C@@H](N4C=NC5=C4N=CN=C5N)[C@H](OP(=O)([O-])[O-])[C@@H]3O)[C@@H](O)[C@H]2O)C=CC1
- NADP(+) (MNXM5; chebi:58349), C21H25N7O17P3, charge -3, SMILES NC(=O)C1=CC=C[N+]([C@@H]2O[C@H](COP(=O)([O-])OP(=O)([O-])OC[C@H]3O[C@@H](N4C=NC5=C4N=CN=C5N)[C@H](OP(=O)([O-])[O-])[C@@H]3O)[C@@H](O)[C@H]2O)=C1
- (2E,6E)-farnesol (MNXM727075; chebi:16619), C15H26O, charge 0, SMILES CC(C)=CCC/C(C)=C/CC/C(C)=C/CO
EC numbers: 1.1.1.216 (farnesol dehydrogenase)

The same reaction in each source database:
- KEGG R03264 (2-trans,6-trans-farnesol:NADP+ 1-oxidoreductase): (2E,6E)-Farnesol + NADP+ <=> 2-trans,6-trans-Farnesal + NADPH + H+
- MetaCyc FARNESOL-DEHYDROGENASE-RXN: (2E,6E)-farnesol + NADP+ <=> (2E,6E)-farnesal + NADPH + H+
- Rhea 14697: (2E,6E)-farnesol + NADP(+) = (2E,6E)-farnesal + NADPH + H(+)
- ModelSEED rxn02337 (2-trans,6-trans-farnesol:NADP+ 1-oxidoreductase; NADP-farnesol dehydrogenase; R03264; farnesol (nicotinamide adenine dinucleotide phosphate) dehydrogenase; farnesol dehydrogenase): NADP + 2-trans,6-trans-Farnesol = NADPH + H+ + 2-trans,6-trans-Farnesal
